Relations of Homo sapiens BASP1-AS1 in Comparative Toxicogenomics Database, through Pathway Commons

BASP1-AS1 is affected by Aflatoxin B2 alpha [PMID 30157460].